MNXR168058: reaction in the MetaNetX namespace

Reaction: acetyl-[ACP] (MNXM1091235) + carboxyacetyl-[acyl-carrier protein] (MNXM731937) = 3-oxobutanoyl-[ACP] (MNXM1091236) + holo-[ACP] (MNXM1091285) + CO2 (MNXM13)
Not balanced or not checked.
Compounds:
- acetyl-[ACP] (MNXM1091235; rheaG:9621)
- carboxyacetyl-[acyl-carrier protein] (MNXM731937; chebi:17330), C3H3O3S*, charge 0, SMILES [*]SC(=O)CC(=O)O
- 3-oxobutanoyl-[ACP] (MNXM1091236; rheaG:9625)
- holo-[ACP] (MNXM1091285; rheaG:9685)
- CO2 (MNXM13; chebi:16526), CO2, charge 0, SMILES O=C=O

The same reaction in each source database:
- Rhea 41800: acetyl-[ACP] + malonyl-[ACP] + H(+) = 3-oxobutanoyl-[ACP] + holo-[ACP] + CO2
